Organism: Salmonella dublin (strain CT_02021853)

Member: Cysteine desulfurase IscS, gene iscS (SeD_A2917), UniProt B5FR85, EC 2.8.1.7
  (sulfur carrier)-H + L-cysteine = (sulfur carrier)-SH + L-alanine [RHEA:43892]
  Cofactors: pyridoxal 5'-phosphate
  Location: Cytoplasm
  Function: Master enzyme that delivers sulfur to a number of partners involved in Fe-S cluster assembly, tRNA modification or cofactor biosynthesis. Catalyzes the removal of elemental sulfur and selenium atoms from cysteine and selenocysteine to produce alanine. Functions as a sulfur delivery protein for Fe-S cluster synthesis onto IscU, an Fe-S scaffold assembly protein, as well as other S acceptor proteins. Also functions as a selenium delivery protein in the pathway for the biosynthesis of selenophosphate.
  Evidence for the pathway: by sequence model
Member: Cysteine desulfuration protein SufE, gene sufE (SeD_A1968), UniProt B5FIM2
  Location: Cytoplasm
  Function: Participates in cysteine desulfuration mediated by SufS. Cysteine desulfuration mobilizes sulfur from L-cysteine to yield L-alanine and constitutes an essential step in sulfur metabolism for biosynthesis of a variety of sulfur-containing biomolecules. Functions as a sulfur acceptor for SufS, by mediating the direct transfer of the sulfur atom from the S-sulfanylcysteine of SufS, an intermediate product of cysteine desulfuration process.
  Evidence for the pathway: by sequence model
Member: Cysteine desulfurase, gene sufS (SeD_A1969), UniProt B5FIM3, EC 2.8.1.7, 4.4.1.16
  (sulfur carrier)-H + L-cysteine = (sulfur carrier)-SH + L-alanine [RHEA:43892]
  L-selenocysteine + AH2 = hydrogenselenide + L-alanine + A + H(+) [RHEA:11632]
  Cofactors: pyridoxal 5'-phosphate
  Location: Cytoplasm
  Function: Cysteine desulfurases mobilize the sulfur from L-cysteine to yield L-alanine, an essential step in sulfur metabolism for biosynthesis of a variety of sulfur-containing biomolecules. Component of the suf operon, which is activated and required under specific conditions such as oxidative stress and iron limitation. Acts as a potent selenocysteine lyase in vitro, that mobilizes selenium from L-selenocysteine. Selenocysteine lyase activity is however unsure in vivo.
  Evidence for the pathway: by sequence model

Pathway: iron-sulfur cluster biosynthesis (cofactor biosynthesis) in Salmonella dublin (strain CT_02021853).
